Organism: Clostridium perfringens (strain ATCC 13124 / DSM 756 / JCM 1290 / NCIMB 6125 / NCTC 8237 / Type A)

Member: Cysteine-type anaerobic sulfatase-maturating enzyme, gene CPF_0616, UniProt Q0TTH1, EC 1.8.98.7
  L-cysteinyl-[sulfatase] + S-adenosyl-L-methionine + H2O = 3-oxo-L-alanyl-[sulfatase] + hydrogen sulfide + 5'-deoxyadenosine + L-methionine + 2 H(+) [RHEA:61592] PMID:17335281, PMID:18408004, PMID:19489556, PMID:20218986, PMID:23477283
  Cofactors: [4Fe-4S] cluster
  Function: Involved in 'Cys-type' sulfatase maturation under anaerobic conditions. Catalyzes the post-translational modification of cysteine ('Cys-51' in the arylsulfatase CPF_0221) into 3-oxoalanine (also known as C(alpha)-formylglycine (FGly)), by a free radical chemical mechanism initiated via the reductive cleavage of S-adenosyl-L-methionine (SAM) (PubMed:16766528, PubMed:17335281, PubMed:18408004, PubMed:19489556, PubMed:23477283). Is also able to oxidize a serine residue in a synthetic substrate to FGly in vitro, and in a serine variant of a Cys-type sulfatase in vivo, but this activity is not physiological (PubMed:18408004, PubMed:23477283). Converts threonyl peptides to the corresponding ketone product, and also allo-threonyl peptides, but with a significantly reduced efficiency (PubMed:23477283).
  Evidence for the pathway: curator inference

Pathway: sulfatase oxidation (protein modification) in Clostridium perfringens (strain ATCC 13124 / DSM 756 / JCM 1290 / NCIMB 6125 / NCTC 8237 / Type A).
